fructose PTS system EIIA component
KEGG ortholog K02768
Symbol: fruB
EC: 2.7.1.202

Reactions catalysed:
Protein N(pi)-phospho-L-histidine + D-Fructose <=> Protein histidine + D-Fructose 1-phosphate (R03232)

Pathways:
Fructose and mannose metabolism (map00051)
Metabolic pathways (map01100)
Microbial metabolism in diverse environments (map01120)
Phosphotransferase system (PTS) (map02060)

Functional classification:
KEGG Orthology (KO) > Brite Hierarchies > Protein families: signaling and cellular processes > Transporters
Enzymes > 2. Transferases > 2.7  Transferring phosphorus-containing groups > 2.7.1  Phosphotransferases with an alcohol group as acceptor > 2.7.1.202  protein-Npi-phosphohistidine---D-fructose phosphotransferase
Transporters > Phosphotransferase system (PTS) > Enzyme II > Fructose-specific II component

Cross-references:
COG: COG1762
GO: 0022877 0090582
TC: 4.A.2.1

References:
Pickl A et al. Fructose degradation in the haloarchaeon Haloferax volcanii involves a bacterial type phosphoenolpyruvate-dependent phosphotransferase system, fructose-1-phosphate kinase, and class II fructose-1,6-bisphosphate aldolase. J Bacteriol 194:3088-97 (2012) doi:10.1128/JB.00200-12
